# Lysine acetyltransferases
Organism: Homo sapiens
Source: HGNC, mainclass

Members (17):
1. ATAT1, CLOCK, CREBBP, ELP3, EP300, ESCO1, ESCO2, GTF3C4, HAT1, KAT14, KAT2A, KAT2B, MCM3AP, NCOA1, NCOA2, NCOA3, TAF1